MNXR181497: alcohol dehydrogenase [NAD(P)+]

Reaction: NADH (MNXM10) + decanal (MNXM7260) = (S)-(-)-citronellol (MNXM1370709) + NAD(+) (MNXM8)
Not balanced or not checked.
Compounds:
- NADH (MNXM10; chebi:57945), C21H27N7O14P2, charge -2, SMILES NC(=O)C1=CN([C@@H]2O[C@H](COP(=O)([O-])OP(=O)([O-])OC[C@H]3O[C@@H](N4C=NC5=C4N=CN=C5N)[C@H](O)[C@@H]3O)[C@@H](O)[C@H]2O)C=CC1
- decanal (MNXM7260; chebi:31457), C10H20O, charge 0, SMILES CCCCCCCCCC=O
- (S)-(-)-citronellol (MNXM1370709; chebi:88), C10H20O, charge 0, SMILES CC(C)=CCC[C@H](C)CCO
- NAD(+) (MNXM8; chebi:57540), C21H26N7O14P2, charge -1, SMILES NC(=O)C1=CC=C[N+]([C@@H]2O[C@H](COP(=O)([O-])OP(=O)([O-])OC[C@H]3O[C@@H](N4C=NC5=C4N=CN=C5N)[C@H](O)[C@@H]3O)[C@@H](O)[C@H]2O)=C1
EC numbers: 1.1.1.71 (alcohol dehydrogenase [NAD(P)(+)])

The same reaction in each source database:
- ModelSEED rxn36171 (alcohol dehydrogenase [NAD(P)+]; ALCOHOL-DEHYDROGENASE-NADP+-RXN.c.metaexp.CPD-7980_CPD-8490_NAD_NADH; alcohol dehydrogenase [NAD(P)]; alcohol:NAD(P)+ oxidoreductase; aldehyde reductase (NADPH/NADH); retinal reductase): NAD + H+ + (-)-Citronellol = NADH + Decanal
